Organism: Homo sapiens
Source: TRRUST v2
Content: regulatory links found by sentence-based text mining and checked by hand

Activated targets (17):
- AFP (alpha fetoprotein): PMID 9792724
- NR1I2 (nuclear receptor subfamily 1 group I member 2): PMID 12601364, 18305375
- SHBG (sex hormone binding globulin): PMID 22210320
- CYP2C9 (cytochrome P450 family 2 subfamily C member 9): PMID 15919766, 16540586, 18552123, 20086032, 16882880
- NPC1L1 (NPC1 like intracellular cholesterol transporter 1): PMID 21123766
- LDLR (low density lipoprotein receptor): PMID 21123766
- CEACAM1 (CEA cell adhesion molecule 1): PMID 8055923
- MYC (MYC proto-oncogene, bHLH transcription factor): PMID 23714368
- CYP2D6 (cytochrome P450 family 2 subfamily D member 6 (gene/pseudogene)): PMID 11752221
- PCSK9 (proprotein convertase subtilisin/kexin type 9): PMID 21123766
- FABP2 (fatty acid binding protein 2): PMID 17343826
- MMP7 (matrix metallopeptidase 7): PMID 15000152
- CYP2C8 (cytochrome P450 family 2 subfamily C member 8): PMID 20086032
- MTTP (microsomal triglyceride transfer protein): PMID 22357705
- SERPINC1 (serpin family C member 1): PMID 8910619
- RNASE2 (ribonuclease A family member 2): PMID 19115260
- C1QTNF5 (C1q and TNF related 5): PMID 20621834

Repressed targets (5):
- CYP7A1 (cytochrome P450 family 7 subfamily A member 1): PMID 23626788
- GFER (growth factor, augmenter of liver regeneration): PMID 18513187
- ABCG8 (ATP binding cassette subfamily G member 8): PMID 21123766
- GH1 (growth hormone 1): PMID 17991764
- ABCG5 (ATP binding cassette subfamily G member 5): PMID 21123766

Targets, direction not stated (23):
- TBP (TATA-box binding protein): PMID 19805548
- CDKN1A (cyclin dependent kinase inhibitor 1A): PMID 17885207
- APOA1 (apolipoprotein A1): PMID 7961760
- TCF7L2 (transcription factor 7 like 2): PMID 22951069
- APOC3 (apolipoprotein C3): PMID 1639815, 20516075
- LIPC (lipase C, hepatic type): PMID 16603721
- GPR39 (G protein-coupled receptor 39): PMID 17488974
- ACAT2 (acetyl-CoA acetyltransferase 2): PMID 19478207
- UGT2B7 (UDP glucuronosyltransferase family 2 member B7): PMID 21415305
- ABCC6 (ATP binding cassette subfamily C member 6): PMID 20463007
- PPARA (peroxisome proliferator activated receptor alpha): PMID 11981036
- SLC26A3 (solute carrier family 26 member 3): PMID 17761837
- KCNJ11 (potassium inwardly rectifying channel subfamily J member 11): PMID 17894829
- APOB (apolipoprotein B): PMID 1639815
- GCK (glucokinase): PMID 14612449
- SLC22A6 (solute carrier family 22 member 6): PMID 17344191
- CYP27A1 (cytochrome P450 family 27 subfamily A member 1): PMID 12957378
- UGT1A7 (UDP glucuronosyltransferase family 1 member A7): PMID 20406851
- CYP3A4 (cytochrome P450 family 3 subfamily A member 4): PMID 12514743
- CYP2B6 (cytochrome P450 family 2 subfamily B member 6): PMID 18666237
- AKR1C4 (aldo-keto reductase family 1 member C4): PMID 11284743
- APOA2 (apolipoprotein A2): PMID 1639815
- HNF1A (HNF1 homeobox A): PMID 9792724

Transcription factor: HNF4A (hepatocyte nuclear factor 4 alpha)
